# SCO1104 regulon

Organism: Streptomyces coelicolor A3(2)
Source: Abasy Atlas

Repressed targets (1):
- redD (SCO5877), transcriptional regulator RedD: weak evidence
